MNXR203189: reaction in the MetaNetX namespace

Reaction: salicylaldehyde (MNXM1593) + H2O2 (MNXM732620) = salicyl alcohol (MNXM1855) + O2 (MNXM735438)
Mass and charge balanced.

The same reaction in each source database:
- Rhea 80451: salicyl alcohol + O2 = salicylaldehyde + H2O2
